Possible Homo sapiens genes, matched automatically to the figure's text: GLS, CPS1, CAD, CMPK2, DHODH, PRPS1, PRPS2, UMPS, TK2, CPP, CMPK1, ENTPD8, SHMT1, DHFR, DUT, APP, DTYMK, NT5C, CDA, TYMP, DCTD, CTPS1, DPYD, DPYS, NT5C1B, UPB1, UPP1, DCK, UCKL1
Possible Mus musculus genes, matched automatically to the figure's text: Gls, Cps1, Cad, Cmpk2, Dhodh, Prps1, Prps2, Umps, pk, Tk2, Cmpk1, Entpd8, Shmt1, thf, Dhfr, H20, App, Dtymk, Tk1, Nt5c, Cda, Tymp, Dctd, Ctps1, Dpyd, Dpys, Nt5c1b, Pd, Epd1, Upb1, Upp1, Mp, Dck, Uckl1

Caption: Pathway map of pyrimidine metabolism depicting de novo, salvage, and catalytic pathways. CAD: carbamoyl-phosphate synthetase 21, aspartate transcarbamylase2, and dihydroorotase³, UMPS: uridine monophosphate synthetase (orotate phosphorybosyl transferase4, and orotidylate decarboxylase5), CMPK1/2: cytidine/uridine monophosphate kinase 1/2, RNR: ribonucleotide reductase, DTYMK: deoxythymidylate kinase, ENTPD8: ectonucleoside triphosphate diphosphohydrolase 8, NDK6: nucleoside diphosphate kinase 6, DUT: deoxyuridine triphosphatase, CTPS1/2: CTP synthase 1/2, ENTPD1: ectonucleoside triphosphate diphosphohydrolase 1, PRPS1/2: phosphoribosyl pyrophosphate synthetase 1/2, TS: thymidylate synthase, SHMT1: serine hydroxymethyltransferase 1, DHFR: dihdyrofolate reductase, NT5C: 5′,3′-nucleotidase, cytosolic, TYMP: thymidine phosphorylase, DPYD: dihydropyrimidine dehydrogenase, DPYS: dihydropyrimidinase, UPB1: beta-ureidopropionase 1, NT51B: 5′-nucleotidase, cytosolic IB, CDA: cytidine deaminase, UPP1: uridine phosphorylase 1, CDA: cytidine deaminase, TK1/2: thymdine kinase 1/2 dCK: deoxycytidine kinase, UCKL1: uridine-cytidine kinase 1 like 1, DCTD: dCMP deaminase, GLS: glutaminase, CPS1: carbamoyl-phosphate synthase.
Paper: A non-proliferative role of pyrimidine metabolism in cancer. Aarif Siddiqui, et al. Mol Metab. 2020 May;35:100962. PMC7096759, F1
Pathway figure: Pathway map of pyrimidine metabolism depicting de novo, salvage, and catalytic pathways
